methylglyoxal reductase (NADH)
Rhea reaction RHEA:24528

Enzyme classification: EC 1.1.1.78, methylglyoxal reductase (NADH)
Equation: (R)-lactaldehyde + NAD(+) = methylglyoxal + NADH + H(+)
Left side:
- (R)-lactaldehyde: CHEBI:17167; formula C3H6O2, charge 0; SMILES C[C@@H](O)C=O
- NAD(+) [NAD(1−)]: CHEBI:57540; formula C21H26N7O14P2, charge -1; SMILES NC(=O)c1ccc[n+]([C@@H]2O[C@H](COP(=O)([O-])OP(=O)([O-])OC[C@H]3O[C@@H](n4cnc5c(N)ncnc54)[C@H](O)[C@@H]3O)[C@@H](O)[C@H]2O)c1
Right side:
- methylglyoxal: CHEBI:17158; formula C3H4O2, charge 0; SMILES CC(=O)C=O
- NADH [NADH(2−)]: CHEBI:57945; formula C21H27N7O14P2, charge -2; SMILES NC(=O)C1=CN([C@@H]2O[C@H](COP(=O)([O-])OP(=O)([O-])OC[C@H]3O[C@@H](n4cnc5c(N)ncnc54)[C@H](O)[C@@H]3O)[C@@H](O)[C@H]2O)C=CC1
- H(+) [hydron]: CHEBI:15378; formula H, charge 1; SMILES [H+]
Reaction SMILES (left to right): [H]C(=O)[C@@H](C)O.NC(=O)C1=CC=C[N+]([C@@H]2O[C@H](COP(=O)([O-])OP(=O)([O-])OC[C@H]3O[C@@H](N4C=NC5=C4N=CN=C5N)[C@H](O)[C@@H]3O)[C@@H](O)[C@H]2O)=C1>>[H]C(=O)C(C)=O.NC(=O)C1=CN([C@@H]2O[C@H](COP(=O)([O-])OP(=O)([O-])OC[C@H]3O[C@@H](N4C=NC5=C4N=CN=C5N)[C@H](O)[C@@H]3O)[C@@H](O)[C@H]2O)C=CC1.[H+]
Status: approved, chemically balanced.
Gene Ontology function: GO:0019170 methylglyoxal reductase (NADH) activity
Cross-references: MetaCyc D-LACTALDEHYDE-DEHYDROGENASE-RXN; KEGG R02527

Enzymes curated in Swiss-Prot (1 proteins, 1 organisms):
- Saccharomyces cerevisiae (strain ATCC 204508 / S288c) (Baker's yeast): ADH1, Alcohol dehydrogenase 1 (P00330; experimental; PMID:12722185)

Literature: PMID:6386056, PMID:14323585
